manganese chloride (part 16 of 21)
Homo sapiens, Comparative Toxicogenomics Database, MeSH C025340

- [[sodium arsenite results in increased abundance of Arsenic] co-treated with [manganese chloride results in increased abundance of Manganese]] results in decreased expression of SEMA6B mRNA (PMID 39836092)
- [[sodium arsenite results in increased abundance of Arsenic] co-treated with [manganese chloride results in increased abundance of Manganese]] results in decreased expression of SENP7 mRNA (PMID 39836092)
- [manganese chloride results in increased abundance of Manganese] which results in decreased expression of SEPTIN14P20 mRNA (PMID 39836092)
- [[sodium arsenite results in increased abundance of Arsenic] co-treated with [manganese chloride results in increased abundance of Manganese]] results in decreased expression of SEPTIN14P20 mRNA (PMID 39836092)
- [[sodium arsenite results in increased abundance of Arsenic] co-treated with [manganese chloride results in increased abundance of Manganese]] results in decreased expression of SERGEF mRNA (PMID 39836092)
- [[sodium arsenite results in increased abundance of Arsenic] co-treated with [manganese chloride results in increased abundance of Manganese]] results in increased expression of SERP1 mRNA (PMID 39836092)
- [[sodium arsenite results in increased abundance of Arsenic] co-treated with [manganese chloride results in increased abundance of Manganese]] results in decreased expression of SERPINB1 mRNA (PMID 39836092)
- [[sodium arsenite results in increased abundance of Arsenic] co-treated with [manganese chloride results in increased abundance of Manganese]] results in decreased expression of SERPINB6 mRNA (PMID 39836092)
- [[sodium arsenite results in increased abundance of Arsenic] co-treated with [manganese chloride results in increased abundance of Manganese]] results in increased expression of SERPINB8 mRNA (PMID 39836092)
- [manganese chloride results in increased abundance of Manganese] which results in increased expression of SERPINE1 mRNA (PMID 39836092)
- [[sodium arsenite results in increased abundance of Arsenic] co-treated with [manganese chloride results in increased abundance of Manganese]] results in increased expression of SERPINE1 mRNA (PMID 39836092)
- [[sodium arsenite results in increased abundance of Arsenic] co-treated with [manganese chloride results in increased abundance of Manganese]] results in decreased expression of SERPINF1 mRNA (PMID 39836092)
- [manganese chloride results in increased abundance of Manganese] which results in increased expression of SERTAD1 mRNA (PMID 39836092)
- [[sodium arsenite results in increased abundance of Arsenic] co-treated with [manganese chloride results in increased abundance of Manganese]] results in increased expression of SERTAD1 mRNA (PMID 39836092)
- [[sodium arsenite results in increased abundance of Arsenic] co-treated with [manganese chloride results in increased abundance of Manganese]] results in increased expression of SERTAD2 mRNA (PMID 39836092)
- [manganese chloride results in increased abundance of Manganese] which results in increased expression of SESN2 mRNA (PMID 39836092)
- [[sodium arsenite results in increased abundance of Arsenic] co-treated with [manganese chloride results in increased abundance of Manganese]] results in increased expression of SESN2 mRNA (PMID 39836092)
- [[sodium arsenite results in increased abundance of Arsenic] co-treated with [manganese chloride results in increased abundance of Manganese]] results in decreased expression of SETD4 mRNA (PMID 39836092)
- [manganese chloride results in increased abundance of Manganese] which results in increased expression of SETD7 mRNA (PMID 39836092)
- [[sodium arsenite results in increased abundance of Arsenic] co-treated with [manganese chloride results in increased abundance of Manganese]] results in increased expression of SETD7 mRNA (PMID 39836092)
- [[sodium arsenite results in increased abundance of Arsenic] co-treated with [manganese chloride results in increased abundance of Manganese]] results in increased expression of SETSIP mRNA (PMID 39836092)
- [[sodium arsenite results in increased abundance of Arsenic] co-treated with [manganese chloride results in increased abundance of Manganese]] results in increased expression of SF3B1 mRNA (PMID 39836092)
- [[sodium arsenite results in increased abundance of Arsenic] co-treated with [manganese chloride results in increased abundance of Manganese]] results in decreased expression of SFI1 mRNA (PMID 39836092)
- [manganese chloride results in increased abundance of Manganese] which results in decreased expression of SFMBT2 mRNA (PMID 39836092)
- [[sodium arsenite results in increased abundance of Arsenic] co-treated with [manganese chloride results in increased abundance of Manganese]] results in decreased expression of SFMBT2 mRNA (PMID 39836092)
- [[sodium arsenite results in increased abundance of Arsenic] co-treated with [manganese chloride results in increased abundance of Manganese]] results in decreased expression of SFPQ mRNA (PMID 39836092)
- [manganese chloride results in increased abundance of Manganese] which results in increased expression of SFRP1 mRNA (PMID 39836092)
- [[sodium arsenite results in increased abundance of Arsenic] co-treated with [manganese chloride results in increased abundance of Manganese]] results in decreased expression of SFXN2 mRNA (PMID 39836092)
- [[sodium arsenite results in increased abundance of Arsenic] co-treated with [manganese chloride results in increased abundance of Manganese]] results in decreased expression of SFXN3 mRNA (PMID 39836092)
- [manganese chloride results in increased abundance of Manganese] which results in increased expression of SFXN4 mRNA (PMID 39836092)
- [[sodium arsenite results in increased abundance of Arsenic] co-treated with [manganese chloride results in increased abundance of Manganese]] results in increased expression of SFXN4 mRNA (PMID 39836092)
- [[sodium arsenite results in increased abundance of Arsenic] co-treated with [manganese chloride results in increased abundance of Manganese]] results in decreased expression of SGK3 mRNA (PMID 39836092)
- [manganese chloride results in increased abundance of Manganese] which results in increased expression of SGMS2 mRNA (PMID 39836092)
- [[sodium arsenite results in increased abundance of Arsenic] co-treated with [manganese chloride results in increased abundance of Manganese]] results in increased expression of SGMS2 mRNA (PMID 39836092)
- [manganese chloride results in increased abundance of Manganese] which results in decreased expression of SGTA mRNA (PMID 39836092)
- [[sodium arsenite results in increased abundance of Arsenic] co-treated with [manganese chloride results in increased abundance of Manganese]] results in increased expression of SGTB mRNA (PMID 39836092)
- [[sodium arsenite results in increased abundance of Arsenic] co-treated with [manganese chloride results in increased abundance of Manganese]] results in decreased expression of SH3PXD2B mRNA (PMID 39836092)
- [[sodium arsenite results in increased abundance of Arsenic] co-treated with [manganese chloride results in increased abundance of Manganese]] results in increased expression of SH3RF1 mRNA (PMID 39836092)
- [manganese chloride results in increased abundance of Manganese] which results in decreased expression of SH3RF3 mRNA (PMID 39836092)
- [[sodium arsenite results in increased abundance of Arsenic] co-treated with [manganese chloride results in increased abundance of Manganese]] results in decreased expression of SHISAL1 mRNA (PMID 39836092)
- [[sodium arsenite results in increased abundance of Arsenic] co-treated with [manganese chloride results in increased abundance of Manganese]] results in decreased expression of SHLD2 mRNA (PMID 39836092)
- [manganese chloride results in increased abundance of Manganese] which results in increased expression of SIAE mRNA (PMID 39836092)
- [manganese chloride results in increased abundance of Manganese] which results in increased expression of SIGLEC1 mRNA (PMID 39836092)
- [[sodium arsenite results in increased abundance of Arsenic] co-treated with [manganese chloride results in increased abundance of Manganese]] results in increased expression of SIGLEC1 mRNA (PMID 39836092)
- [manganese chloride results in increased abundance of Manganese] which results in decreased expression of SIK1 mRNA (PMID 39836092)
- [manganese chloride results in increased abundance of Manganese] which results in increased expression of SIKE1 mRNA (PMID 39836092)
- [manganese chloride results in increased abundance of Manganese] which results in decreased expression of SIPA1L1 mRNA (PMID 39836092)
- [manganese chloride results in increased abundance of Manganese] which results in decreased expression of SIPA1L3 mRNA (PMID 39836092)
- [manganese chloride results in increased abundance of Manganese] which results in increased expression of SIX4 mRNA (PMID 39836092)
- [[sodium arsenite results in increased abundance of Arsenic] co-treated with [manganese chloride results in increased abundance of Manganese]] results in increased expression of SIX4 mRNA (PMID 39836092)
- [manganese chloride results in increased abundance of Manganese] which results in increased expression of SKA3 mRNA (PMID 39836092)
- [manganese chloride results in increased abundance of Manganese] which results in decreased expression of SLBP mRNA (PMID 39836092)
- SLC11A2 protein results in increased transport of manganese chloride (PMID 22736759)
- [[sodium arsenite results in increased abundance of Arsenic] co-treated with [manganese chloride results in increased abundance of Manganese]] results in decreased expression of SLC12A4 mRNA (PMID 39836092)
- [[sodium arsenite results in increased abundance of Arsenic] co-treated with [manganese chloride results in increased abundance of Manganese]] results in decreased expression of SLC12A6 mRNA (PMID 39836092)
- [manganese chloride results in increased abundance of Manganese] which results in increased expression of SLC12A8 mRNA (PMID 39836092)
- [[sodium arsenite results in increased abundance of Arsenic] co-treated with [manganese chloride results in increased abundance of Manganese]] results in increased expression of SLC16A1 mRNA (PMID 39836092)
- [manganese chloride results in increased abundance of Manganese] which results in increased expression of SLC16A14 mRNA (PMID 39836092)
- [[sodium arsenite results in increased abundance of Arsenic] co-treated with [manganese chloride results in increased abundance of Manganese]] results in increased expression of SLC16A14 mRNA (PMID 39836092)
- [[sodium arsenite results in increased abundance of Arsenic] co-treated with [manganese chloride results in increased abundance of Manganese]] results in increased expression of SLC16A2 mRNA (PMID 39836092)
- [[sodium arsenite results in increased abundance of Arsenic] co-treated with [manganese chloride results in increased abundance of Manganese]] results in increased expression of SLC16A9 mRNA (PMID 39836092)
- [manganese chloride results in increased abundance of Manganese] which results in increased expression of SLC19A2 mRNA (PMID 39836092)
- [[sodium arsenite results in increased abundance of Arsenic] co-treated with [manganese chloride results in increased abundance of Manganese]] results in increased expression of SLC19A2 mRNA (PMID 39836092)
- Acetylcysteine inhibits the reaction [[manganese chloride results in increased abundance of Manganese] which results in decreased expression of SLC1A2 mRNA] (PMID 34310962)
- Acetylcysteine inhibits the reaction [[manganese chloride results in increased abundance of Manganese] which results in decreased expression of SLC1A2 protein] (PMID 34310962)
- alpha-Tocopherol inhibits the reaction [[manganese chloride results in increased abundance of Manganese] which results in decreased expression of SLC1A2 mRNA] (PMID 34310962)
- alpha-Tocopherol inhibits the reaction [[manganese chloride results in increased abundance of Manganese] which results in decreased expression of SLC1A2 protein] (PMID 34310962)
- Hesperidin inhibits the reaction [[manganese chloride results in increased abundance of Manganese] promotes the reaction [YY1 protein binds to SLC1A2 promoter]] (PMID 34800614)
- Hesperidin inhibits the reaction [[manganese chloride results in increased abundance of Manganese] which results in decreased expression of SLC1A2 protein] (PMID 34800614)
- IkK-16 compound inhibits the reaction [[manganese chloride results in increased abundance of Manganese] which results in decreased expression of SLC1A2 mRNA] (PMID 34310962)
- IkK-16 compound inhibits the reaction [[manganese chloride results in increased abundance of Manganese] which results in decreased expression of SLC1A2 protein] (PMID 34310962)
- [manganese chloride results in increased abundance of Manganese] promotes the reaction [YY1 protein binds to SLC1A2 promoter] (PMID 34800614)
- [manganese chloride results in increased abundance of Manganese] which results in decreased expression of SLC1A2 mRNA (PMID 34310962, 34800614)
- [manganese chloride results in increased abundance of Manganese] which results in decreased expression of SLC1A2 protein (PMID 34310962, 34800614)
- silmitasertib inhibits the reaction [[manganese chloride results in increased abundance of Manganese] promotes the reaction [YY1 protein binds to SLC1A2 promoter]] (PMID 34800614)
- silmitasertib inhibits the reaction [[manganese chloride results in increased abundance of Manganese] which results in decreased expression of SLC1A2 protein] (PMID 34800614)
- Valproic Acid inhibits the reaction [manganese chloride results in decreased expression of SLC1A2 mRNA] (PMID 29778792)
- Valproic Acid inhibits the reaction [manganese chloride results in decreased expression of SLC1A2 protein] (PMID 29778792)
- Valproic Acid inhibits the reaction [manganese chloride results in decreased expression of SLC1A3 mRNA] (PMID 29778792)
- Valproic Acid inhibits the reaction [manganese chloride results in decreased expression of SLC1A3 protein] (PMID 29778792)
- [[sodium arsenite results in increased abundance of Arsenic] co-treated with [manganese chloride results in increased abundance of Manganese]] results in increased expression of SLC1A5 mRNA (PMID 39836092)
- [[sodium arsenite results in increased abundance of Arsenic] co-treated with [manganese chloride results in increased abundance of Manganese]] results in decreased expression of SLC20A1 mRNA (PMID 39836092)
- [[sodium arsenite results in increased abundance of Arsenic] co-treated with [manganese chloride results in increased abundance of Manganese]] results in increased expression of SLC23A2 mRNA (PMID 39836092)
- [[sodium arsenite results in increased abundance of Arsenic] co-treated with [manganese chloride results in increased abundance of Manganese]] results in increased expression of SLC25A19 mRNA (PMID 39836092)
- [manganese chloride results in increased abundance of Manganese] which results in increased expression of SLC25A22 mRNA (PMID 39836092)
- [[sodium arsenite results in increased abundance of Arsenic] co-treated with [manganese chloride results in increased abundance of Manganese]] results in increased expression of SLC25A22 mRNA (PMID 39836092)
- [[sodium arsenite results in increased abundance of Arsenic] co-treated with [manganese chloride results in increased abundance of Manganese]] results in increased expression of SLC25A24 mRNA (PMID 39836092)
- [manganese chloride results in increased abundance of Manganese] which results in increased expression of SLC25A30 mRNA (PMID 39836092)
- [[sodium arsenite results in increased abundance of Arsenic] co-treated with [manganese chloride results in increased abundance of Manganese]] results in increased expression of SLC25A30 mRNA (PMID 39836092)
- [[sodium arsenite results in increased abundance of Arsenic] co-treated with [manganese chloride results in increased abundance of Manganese]] results in increased expression of SLC25A32 mRNA (PMID 39836092)
- [manganese chloride results in increased abundance of Manganese] which results in increased expression of SLC25A36 mRNA (PMID 39836092)
- [[sodium arsenite results in increased abundance of Arsenic] co-treated with [manganese chloride results in increased abundance of Manganese]] results in increased expression of SLC25A4 mRNA (PMID 39836092)
- [[sodium arsenite results in increased abundance of Arsenic] co-treated with [manganese chloride results in increased abundance of Manganese]] results in decreased expression of SLC25A40 mRNA (PMID 39836092)
- [[sodium arsenite results in increased abundance of Arsenic] co-treated with [manganese chloride results in increased abundance of Manganese]] results in decreased expression of SLC27A2 mRNA (PMID 39836092)
- [manganese chloride results in increased abundance of Manganese] which results in increased expression of SLC2A14 mRNA (PMID 39836092)
- [manganese chloride results in increased abundance of Manganese] which results in increased expression of SLC2A3 mRNA (PMID 39836092)
- [[sodium arsenite results in increased abundance of Arsenic] co-treated with [manganese chloride results in increased abundance of Manganese]] results in increased expression of SLC2A3 mRNA (PMID 39836092)
- [manganese chloride results in increased abundance of Manganese] which results in decreased expression of SLC2A6 mRNA (PMID 39836092)
- [[sodium arsenite results in increased abundance of Arsenic] co-treated with [manganese chloride results in increased abundance of Manganese]] results in decreased expression of SLC30A4 mRNA (PMID 39836092)
- [[sodium arsenite results in increased abundance of Arsenic] co-treated with [manganese chloride results in increased abundance of Manganese]] results in increased expression of SLC30A5 mRNA (PMID 39836092)
- [[sodium arsenite results in increased abundance of Arsenic] co-treated with [manganese chloride results in increased abundance of Manganese]] results in increased expression of SLC30A6 mRNA (PMID 39836092)
- [manganese chloride results in increased abundance of Manganese] which results in increased expression of SLC30A7 mRNA (PMID 39836092)
- [[sodium arsenite results in increased abundance of Arsenic] co-treated with [manganese chloride results in increased abundance of Manganese]] results in increased expression of SLC30A7 mRNA (PMID 39836092)
- [manganese chloride results in increased abundance of Manganese] which results in increased expression of SLC33A1 mRNA (PMID 39836092)
- [[sodium arsenite results in increased abundance of Arsenic] co-treated with [manganese chloride results in increased abundance of Manganese]] results in increased expression of SLC33A1 mRNA (PMID 39836092)
- [manganese chloride results in increased abundance of Manganese] which results in increased expression of SLC35A3 mRNA (PMID 39836092)
- [[sodium arsenite results in increased abundance of Arsenic] co-treated with [manganese chloride results in increased abundance of Manganese]] results in increased expression of SLC35D1 mRNA (PMID 39836092)
- [[sodium arsenite results in increased abundance of Arsenic] co-treated with [manganese chloride results in increased abundance of Manganese]] results in decreased expression of SLC35E2B mRNA (PMID 39836092)
- [[sodium arsenite results in increased abundance of Arsenic] co-treated with [manganese chloride results in increased abundance of Manganese]] results in decreased expression of SLC35E3 mRNA (PMID 39836092)
- [[sodium arsenite results in increased abundance of Arsenic] co-treated with [manganese chloride results in increased abundance of Manganese]] results in increased expression of SLC35F2 mRNA (PMID 39836092)
- [manganese chloride results in increased abundance of Manganese] which results in increased expression of SLC35F5 mRNA (PMID 39836092)
- [manganese chloride results in increased abundance of Manganese] which results in increased expression of SLC37A1 mRNA (PMID 39836092)
- [[sodium arsenite results in increased abundance of Arsenic] co-treated with [manganese chloride results in increased abundance of Manganese]] results in decreased expression of SLC37A3 mRNA (PMID 39836092)
- [manganese chloride results in increased abundance of Manganese] which results in increased expression of SLC37A4 mRNA (PMID 39836092)
- [[sodium arsenite results in increased abundance of Arsenic] co-treated with [manganese chloride results in increased abundance of Manganese]] results in decreased expression of SLC38A2 mRNA (PMID 39836092)
- [manganese chloride results in increased abundance of Manganese] which results in decreased expression of SLC38A8 mRNA (PMID 39836092)
- [[sodium arsenite results in increased abundance of Arsenic] co-treated with [manganese chloride results in increased abundance of Manganese]] results in decreased expression of SLC38A8 mRNA (PMID 39836092)
- [manganese chloride results in increased abundance of Manganese] which results in increased expression of SLC38A9 mRNA (PMID 39836092)
- [[sodium arsenite results in increased abundance of Arsenic] co-treated with [manganese chloride results in increased abundance of Manganese]] results in increased expression of SLC39A14 mRNA (PMID 39836092)
- [[sodium arsenite results in increased abundance of Arsenic] co-treated with [manganese chloride results in increased abundance of Manganese]] results in increased expression of SLC39A6 mRNA (PMID 39836092)
- [[sodium arsenite results in increased abundance of Arsenic] co-treated with [manganese chloride results in increased abundance of Manganese]] results in increased expression of SLC3A2 mRNA (PMID 39836092)
- [[sodium arsenite results in increased abundance of Arsenic] co-treated with [manganese chloride results in increased abundance of Manganese]] results in increased expression of SLC41A1 mRNA (PMID 39836092)
- [[sodium arsenite results in increased abundance of Arsenic] co-treated with [manganese chloride results in increased abundance of Manganese]] results in increased expression of SLC41A2 mRNA (PMID 39836092)
- [[sodium arsenite results in increased abundance of Arsenic] co-treated with [manganese chloride results in increased abundance of Manganese]] results in increased expression of SLC43A2 mRNA (PMID 39836092)
- [manganese chloride results in increased abundance of Manganese] which results in increased expression of SLC4A11 mRNA (PMID 39836092)
- [[sodium arsenite results in increased abundance of Arsenic] co-treated with [manganese chloride results in increased abundance of Manganese]] results in increased expression of SLC4A11 mRNA (PMID 39836092)
- [[sodium arsenite results in increased abundance of Arsenic] co-treated with [manganese chloride results in increased abundance of Manganese]] results in increased expression of SLC50A1 mRNA (PMID 39836092)
- [[sodium arsenite results in increased abundance of Arsenic] co-treated with [manganese chloride results in increased abundance of Manganese]] results in decreased expression of SLC52A1 mRNA (PMID 39836092)
- [manganese chloride results in increased abundance of Manganese] which results in decreased expression of SLC61A1 mRNA (PMID 39836092)
- [manganese chloride results in increased abundance of Manganese] which results in increased expression of SLC66A1 mRNA (PMID 39836092)
- [[sodium arsenite results in increased abundance of Arsenic] co-treated with [manganese chloride results in increased abundance of Manganese]] results in increased expression of SLC66A1 mRNA (PMID 39836092)
- [[sodium arsenite results in increased abundance of Arsenic] co-treated with [manganese chloride results in increased abundance of Manganese]] results in increased expression of SLC67A2 mRNA (PMID 39836092)
- [[sodium arsenite results in increased abundance of Arsenic] co-treated with [manganese chloride results in increased abundance of Manganese]] results in decreased expression of SLC68A1 mRNA (PMID 39836092)
- [manganese chloride results in increased abundance of Manganese] which results in increased expression of SLC71A2 mRNA (PMID 39836092)
- [[sodium arsenite results in increased abundance of Arsenic] co-treated with [manganese chloride results in increased abundance of Manganese]] results in increased expression of SLC7A11 mRNA (PMID 39836092)
- [[sodium arsenite results in increased abundance of Arsenic] co-treated with [manganese chloride results in increased abundance of Manganese]] results in increased expression of SLC7A2 mRNA (PMID 39836092)
- [[sodium arsenite results in increased abundance of Arsenic] co-treated with [manganese chloride results in increased abundance of Manganese]] results in increased expression of SLC7A5 mRNA (PMID 39836092)
- [manganese chloride results in increased abundance of Manganese] which results in decreased expression of SLC8A1 mRNA (PMID 39836092)
- [[sodium arsenite results in increased abundance of Arsenic] co-treated with [manganese chloride results in increased abundance of Manganese]] results in decreased expression of SLC8A1 mRNA (PMID 39836092)
- [[sodium arsenite results in increased abundance of Arsenic] co-treated with [manganese chloride results in increased abundance of Manganese]] results in increased expression of SLC9A1 mRNA (PMID 39836092)
- [[sodium arsenite results in increased abundance of Arsenic] co-treated with [manganese chloride results in increased abundance of Manganese]] results in increased expression of SLC9A7 mRNA (PMID 39836092)
- [[sodium arsenite results in increased abundance of Arsenic] co-treated with [manganese chloride results in increased abundance of Manganese]] results in decreased expression of SLC9D1 mRNA (PMID 39836092)
- [[sodium arsenite results in increased abundance of Arsenic] co-treated with [manganese chloride results in increased abundance of Manganese]] results in decreased expression of SLCO2A1 mRNA (PMID 39836092)
- [manganese chloride results in increased abundance of Manganese] which results in increased expression of SLCO4A1 mRNA (PMID 39836092)
- [[sodium arsenite results in increased abundance of Arsenic] co-treated with [manganese chloride results in increased abundance of Manganese]] results in increased expression of SLCO4A1 mRNA (PMID 39836092)
- [[sodium arsenite results in increased abundance of Arsenic] co-treated with [manganese chloride results in increased abundance of Manganese]] results in increased expression of SLIRP mRNA (PMID 39836092)
- [[sodium arsenite results in increased abundance of Arsenic] co-treated with [manganese chloride results in increased abundance of Manganese]] results in decreased expression of SLIT3 mRNA (PMID 39836092)
- [[sodium arsenite results in increased abundance of Arsenic] co-treated with [manganese chloride results in increased abundance of Manganese]] results in decreased expression of SLITRK5 mRNA (PMID 39836092)
- [manganese chloride results in increased abundance of Manganese] which results in increased expression of SLX4IP mRNA (PMID 39836092)
- [[sodium arsenite results in increased abundance of Arsenic] co-treated with [manganese chloride results in increased abundance of Manganese]] results in decreased expression of SMAD2 mRNA (PMID 39836092)
- [[sodium arsenite results in increased abundance of Arsenic] co-treated with [manganese chloride results in increased abundance of Manganese]] results in decreased expression of SMAD3 mRNA (PMID 39836092)
- [manganese chloride results in increased abundance of Manganese] which results in decreased expression of SMAD4 mRNA (PMID 39836092)
- [[sodium arsenite results in increased abundance of Arsenic] co-treated with [manganese chloride results in increased abundance of Manganese]] results in decreased expression of SMAD4 mRNA (PMID 39836092)
- [[sodium arsenite results in increased abundance of Arsenic] co-treated with [manganese chloride results in increased abundance of Manganese]] results in decreased expression of SMAD6 mRNA (PMID 39836092)
- [[sodium arsenite results in increased abundance of Arsenic] co-treated with [manganese chloride results in increased abundance of Manganese]] results in decreased expression of SMAD7 mRNA (PMID 39836092)
- [manganese chloride results in increased abundance of Manganese] which results in decreased expression of SMAGP mRNA (PMID 39836092)
- [[sodium arsenite results in increased abundance of Arsenic] co-treated with [manganese chloride results in increased abundance of Manganese]] results in increased expression of SMAGP mRNA (PMID 39836092)
- [manganese chloride results in increased abundance of Manganese] which results in decreased expression of SMARCA4 mRNA (PMID 39836092)
- [manganese chloride results in increased abundance of Manganese] which results in decreased expression of SMARCB1 mRNA (PMID 39836092)
- [[sodium arsenite results in increased abundance of Arsenic] co-treated with [manganese chloride results in increased abundance of Manganese]] results in decreased expression of SMC2 mRNA (PMID 39836092)
- [manganese chloride results in increased abundance of Manganese] which results in decreased expression of SMC5 mRNA (PMID 39836092)
- [manganese chloride results in increased abundance of Manganese] which results in decreased expression of SMCHD1 mRNA (PMID 39836092)
- [[sodium arsenite results in increased abundance of Arsenic] co-treated with [manganese chloride results in increased abundance of Manganese]] results in increased expression of SMCR8 mRNA (PMID 39836092)
- [manganese chloride results in increased abundance of Manganese] which results in decreased expression of SMG6 mRNA (PMID 39836092)
- [manganese chloride results in increased abundance of Manganese] which results in increased expression of SMIM13 mRNA (PMID 39836092)
